PIS2, probable CDP-diacylglycerol--inositol 3-phosphatidyltransferase 2 (Arabidopsis thaliana)

Lipid-related gene in the LIPID MAPS Proteome Database (LMP010969). Gene ID 830014. UniProt F4JTR2, Q8GUK6.

Synonyms: F20M13.130; F20M13_130; PIS2; probable CDP-diacylglycerol--inositol 3-phosphatidyltransferase 2
Similarity: Belongs to the CDP-alcohol phosphatidyltransferase class-I family.
GO function: phosphotransferase activity, for other substituted phosphate groups (IEA)
GO process: phospholipid biosynthetic process (IEA)
GO component: membrane (IEA)
Domains: CDP-alcohol phosphatidyltransferase; CDP-diacylglycerol-inositol 3-phosphatidyltransferase, eukaryote